Lymphoma, Lymphocytic, Intermediate
Organism: Homo sapiens
Source: DisGeNet, disease

Members (11):
- AK1, ARHGAP29, CCND1, CTNNB1, EIF4E, EIF4EBP1, GSK3B, MTOR, PIK3CD, WNT10A, WNT3